A glycan

Properties:
  Mass: 2299.1
  Composition: (Gal)3 (GlcNAc)5 (LFuc)2 (Man)3

Name of this glycan: (Gal)3 (GlcNAc)5 (LFuc)2 (Man)3
KEGG glycan G04001

Cross-references:
  CCSD
  GlyTouCan: G29695SR
  JCGGDB: JCGG-STR010623
